MNXR170733: reaction in the MetaNetX namespace

Reaction: hederagenin + reduced [NADPH--hemoprotein reductase] + O2 = oxidized [NADPH--hemoprotein reductase] + gypsogenin + 2 H2O
Not balanced or not checked.
Compounds:
- hederagenin (MNXM105510; chebi:140466), C30H47O4, charge -1, SMILES CC1(C)CC[C@]2(C(=O)[O-])CC[C@]3(C)C(=CC[C@@H]4[C@@]5(C)CC[C@H](O)[C@@](C)(CO)[C@@H]5CC[C@]43C)[C@@H]2C1
- reduced [NADPH--hemoprotein reductase] (MNXM1090405; rheaG:11964)
- O2 (MNXM735438; chebi:15379), O2, charge 0, SMILES O=O
- oxidized [NADPH--hemoprotein reductase] (MNXM1090406; rheaG:11965)
- gypsogenin (MNXM738190; chebi:140467), C30H45O4, charge -1, SMILES CC1(C)CC[C@]2(C(=O)[O-])CC[C@]3(C)C(=CC[C@@H]4[C@@]5(C)CC[C@H](O)[C@@](C)(C=O)[C@@H]5CC[C@]43C)[C@@H]2C1
- H2O (WATER; mnx:WATER), H2O, charge 0, SMILES [H]O[H]

The same reaction in each source database:
- Rhea 56492: hederagenin + reduced [NADPH--hemoprotein reductase] + O2 = gypsogenin + oxidized [NADPH--hemoprotein reductase] + 2 H2O + H(+)
